Automatic matches of the figure's words to Homo sapiens gene names (unchecked): PGLYRP2, HP, HPX, CLU, APOA1, COL3A1, AHSG, VCAN, ACTB, CFL2, EGFR, MMP2, PXN, APP, AXL, CYP17A1, EGF, FGF2, SRC, MAP2K1, DENND1A, CYP11A1

Caption: Expected regulatory pathway of androgen synthesis genes by MSC-derived proteins. The protein interaction network for CYP17A1, DENND1A and CYP11A1, according to the database test mining algorithm (STRING). (a) Predicted regulation of CYP17A1 through the MAPK (MEK) pathway by MSC secreted proteins. (b) Predicted regulation of DENND1A expression in the 20 most promising direct protein interactions with MSC-secreted proteins. (c) Predicted regulation of CYP11A1 expression through the 20 most promising direct protein interactions with MSC-secreted proteins.
Paper: Non-Cytokine Protein Profile of the Mesenchymal Stem Cell Secretome That Regulates the Androgen Production Pathway. Hang-Soo Park, et al. Int J Mol Sci. 2022 May;23(9):4633. PMC9101816, F5
Pathway figure: Non-Cytokine Protein Profile of the Mesenchymal Stem Cell Secretome That Regulates the Androgen Production Pathway
